Curated chemical-gene interactions, Comparative Toxicogenomics Database
Organism: Homo sapiens

Effects on cell and tissue processes:
- [sodium arsenite affects carbohydrate metabolic process] which results in decreased abundance of the compound, in Hep G2 Cells (PMID 38734222)
- [Cadmium affects cellular metabolic process] which affects the abundance of the compound, in Granulosa Cells, Cell Line, Tumor (PMID 38290317)
- [ochratoxin A affects regulation of cellular metabolic process] which results in decreased abundance of the compound, in Kidney Tubules, Proximal, Cell Line (PMID 30559759)
- [potassium bromate affects regulation of cellular metabolic process] which results in decreased abundance of the compound, in Kidney Tubules, Proximal, Cell Line (PMID 30559759)

Compound: ribose-5-phosphate (MeSH C031626)
